JJJ1 (SGD:S000005171)
Organism: Saccharomyces cerevisiae S288C
Type: Gene Ontology causal activity model

Annotated activities:
- JJJ1 has ATPase activator activity; input SSA1 [PMID 17242366]
- JJJ1 acts in rRNA processing [PMID 20368619]
- JJJ1 acts in endocytosis [PMID 11378903]
- JJJ1 acts in ribosomal large subunit biogenesis [PMID 17242366]
- JJJ1 acts in regulation of cell size [PMID 12089449]
- JJJ1 acts in ribosomal large subunit export from nucleus [PMID 20368619]
- JJJ1 has zinc ion binding [PMID 30358795]
Other statements:
- JJJ1 (located in cytoplasm) [PMID 14562095]
- JJJ1 (located in cytosol) [PMID 17242366]
- JJJ1 (located in mitochondrion) [PMID 14576278]
- JJJ1 (located in nucleolus) [PMID 20368619]